Regulator: SYK
Type: protein
Organism: Homo sapiens
Identifier: P43405
Protein name: Tyrosine-protein kinase SYK

Targets:
SYK up-regulates BLNK by phosphorylation at Tyr84, Tyr178, Tyr96, Tyr72. PMID 12456653
SYK up-regulates the activity of BTK by phosphorylation at Tyr551. PMID 11226282
SYK up-regulates the activity of CGAS by phosphorylation at Tyr214, Tyr215. PMID 36252040
SYK up-regulates the activity of DUSP3 by phosphorylation at Tyr138. PMID 12447358
SYK up-regulates the activity of EZR by phosphorylation. PMID 23703860
SYK up-regulates the activity of FCGR2A by phosphorylation at Tyr281, Tyr304. PMID 8756631
SYK up-regulates the activity of FCGR2C by phosphorylation at Tyr287, Tyr310. PMID 8756631
SYK up-regulates the activity of FLT3 by phosphorylation at Tyr955, Tyr768. PMID 24525236
SYK up-regulates the activity of GCSAM by phosphorylation at Tyr106, Tyr86, Tyr80, Tyr128, Tyr107. PMID 31362927
SYK up-regulates HCLS1 by phosphorylation at Tyr378, Tyr397. PMID 9104825
SYK up-regulates the activity of HUWE1 by phosphorylation. PMID 26212014
SYK up-regulates IKZF1 by phosphorylation at Ser361, Ser364. PMID 23071339
SYK up-regulates the activity of IL15RA by phosphorylation at Tyr227. PMID 11714793
SYK up-regulates the activity of LAT2 by phosphorylation at Tyr136, Tyr233, Tyr193. PMID 14722116
SYK up-regulates the activity of LAX1 by phosphorylation at Tyr373, Tyr268, Tyr193, Tyr294. PMID 12359715
SYK up-regulates the activity of LRRFIP1 by phosphorylation. PMID 19151749
SYK up-regulates the activity of MAP4K1 by phosphorylation at Tyr381. PMID 11514608
SYK up-regulates the activity of PLCG1 by phosphorylation at Tyr783, Tyr771. PMID 8657103
SYK up-regulates the activity of PLCG2 by phosphorylation. PMID 25955968
SYK up-regulates the activity of PRKCA by phosphorylation at Tyr658. PMID 12881490
SYK up-regulates the activity of SH3BP2 by phosphorylation at Tyr448, Tyr183, Tyr174. PMID 12709437
SYK up-regulates SHC1 by phosphorylation at Tyr350, Tyr349, Tyr427. PMID 9710204
SYK up-regulates SLC4A1 by phosphorylation at Tyr21, Tyr8. PMID 10942405
SYK up-regulates the activity of STAT3 by phosphorylation. PMID 26848618
SYK up-regulates the activity of SYK by phosphorylation at Tyr131, Tyr525, Tyr352, Tyr348, Tyr526, Tyr323. PMID 9820500
SYK up-regulates the activity of TUBA4A by phosphorylation at Tyr432. PMID 9490415
SYK up-regulates VAV1 by phosphorylation. PMID 11331248
SYK down-regulates the activity of CDC25C by phosphorylation at Ser216. PMID 25506060
SYK down-regulates the activity of DEPTOR by phosphorylation at Tyr289. PMID 34634301
SYK down-regulates the activity of LCK by phosphorylation at Tyr192. PMID 8798764
SYK down-regulates MAPT by phosphorylation at Tyr18. PMID 18070606
SYK down-regulates the activity of PAX5 by phosphorylation. PMID 27181361
SYK down-regulates the activity of PIP5K1B by phosphorylation at Tyr105. PMID 19553680
SYK down-regulates SNCA by phosphorylation at Tyr133, Tyr125, Tyr136. PMID 11744621
SYK down-regulates the quantity of USP25 by phosphorylation at Tyr740. PMID 19909739
SYK acts, with unknown effect, on SLC4A1 by phosphorylation at Tyr21, Tyr8. PMID 10942405